Pathway figure: Checkpoint Inhibitor Pneumonitis Induced by Anti-PD-1/PD-L1 Therapy in Non-Small-Cell Lung Cancer: Occurrence and Mechanism
Paper: Checkpoint Inhibitor Pneumonitis Induced by Anti-PD-1/PD-L1 Therapy in Non-Small-Cell Lung Cancer: Occurrence and Mechanism. Jianqiong Yin, et al. Front Immunol. 2022;13:830631. PMC9021596, F2

Caption: The potential mechanisms of checkpoint inhibitor pneumonitis (CIP) in NSCLC patients receiving PD-1/PD-L1 inhibitor monotherapy. The occurrence of checkpoint inhibitor pneumonitis (CIP) in NSCLC is the result of a combination of many factors. Blockade of the PD-1-PD-L1 pathway by PD-1/PD-L1 mAbs (PD-1 mAb in the figure, for example) will upregulate and promote Th1 and Th17 cells and downregulate and inhibit Th2 cells and Tregs. Without immunosuppression of Th2 cells and Tregs, excessive immune responses and cytokine secretion of Th1 and Th17 cells will cause autoimmune damage in normal tissues such as the lung. In addition, autoantibodies increased after PD-1/PD-L1 blockade can also cause normal tissue lesions. Proinflammatory cytokines secreted by activated T cells promote the infiltration of inflammatory cells. Under the stimulation of IL-6, CRP produced by the liver will promote inflammation and strengthen autoimmunity. Through the “gut-lung axis”, gut microbiomes can regulate the immune microenvironment in the lung. Overall, the immune dysregulation caused by PD-1/PD-L1 blockade leads to the occurrence and development of CIP. NSCLC, non-small cell cancer; CIP, checkpoint inhibitor pneumonitis; PD-1, programmed cell death protein 1; PD-L1, programmed cell death protein ligand-1; mAbs, monoclonal antibody; Th, helper T cell; IL, Interleukin; CRP, C-reactive protein.
